Differential expression of long non-coding RNAs as diagnostic markers for lung cancer and other malignant tumors
Differential expression of long non-coding RNAs as diagnostic markers for lung cancer and other malignant tumors. Li Li, et al. Aging (Albany NY). 2021 Oct 31;13(20):23842-23867. PMC8580341, F5

P53 signaling pathway of LncRNA in lung.

Possible Homo sapiens genes, matched automatically to the figure's text: PURPL, NEAT1, SIRT1, BAX
